An enzyme

Reaction
* geranylgeranyl diphosphate = (13E)-labda-7,13-dien-15-yl diphosphate

Reactions in KEGG
* Geranylgeranyl diphosphate <=> (13E)-Labda-7,13-dien-15-yl diphosphate (R11871)

Substrates
* geranylgeranyl diphosphate

Products
* (13E)-labda-7,13-dien-15-yl diphosphate

The enzyme described above: labda-7,13-dienyl diphosphate synthase
EC 5.5.1.30
Class: Isomerases > Intramolecular lyases > Intramolecular lyases (only sub-subclass identified to date)
Systematic name: (13E)-labda-7,13-dien-15-yl-diphosphate lyase (ring-opening)
Also called: SCLAV_p0490

Comment
* Isolated from the bacterium Streptomyces clavuligerus.

Orthologs
* labda-7,13-dienyl diphosphate synthase (K03463)

History
* EC 5.5.1.30 created 2017

References
* Yamada Y et al. Chemical diversity of labdane-type bicyclic diterpene biosynthesis in Actinomycetales microorganisms. J Antibiot (Tokyo) 69:515-23 (2016) PMID:26814669
